Relations of Homo sapiens AVEN in PhosphoSitePlus, through Pathway Commons

AVEN has its phosphorylation controlled by ATM [PMID 18571408].